Pyruvate Metabolism in Escherichia coli BL21(DE3)
Subsystem of iECD_1391, a genome-scale metabolic model of Escherichia coli BL21(DE3). It holds 11 reactions and 29 genes.

1. Acetate kinase, EC 2.7.2.15, 2.7.2.1
   Acetate + ATP <=> Acetyl phosphate + ADP  (cytosol)
   Genes: tdcD or ackA or purT

2. Phosphotransacetylase, EC 2.3.1.8
   Acetyl-CoA + Phosphate <=> Acetyl phosphate + Coenzyme A  (cytosol)
   Genes: pta or eutI

3. Acetyl-CoA synthetase, EC 6.2.1.1
   Acetate + ATP + Coenzyme A => Acetyl-CoA + AMP + Diphosphate  (cytosol)
   Genes: acs

4. Acetaldehyde dehydrogenase (acetylating), EC 1.2.1.10
   Acetaldehyde + Coenzyme A + Nicotinamide adenine dinucleotide <=> Acetyl-CoA + H+ + Nicotinamide adenine dinucleotide - reduced  (cytosol)
   Genes: mhpF or adhE

5. Pyruvate synthase
   Coenzyme A + 2 Flavodoxin semi oxidized + Pyruvate <=> Acetyl-CoA + CO2 + 2 Flavodoxin reduced + H+  (cytosol)
   Genes: (fldA and ydbK) or (fldB and ydbK)

6. Alcohol dehydrogenase (ethanol), EC 1.1.1.71, 1.1.1.1
   Ethanol + Nicotinamide adenine dinucleotide <=> Acetaldehyde + H+ + Nicotinamide adenine dinucleotide - reduced  (cytosol)
   Genes: adhP or adhE or frmA

7. D-lactate dehydrogenase, EC 1.1.1.28
   D-Lactate + Nicotinamide adenine dinucleotide <=> H+ + Nicotinamide adenine dinucleotide - reduced + Pyruvate  (cytosol)
   Genes: dld or ldhA

8. Pyruvate formate lyase, EC 2.3.1.54
   Coenzyme A + Pyruvate => Acetyl-CoA + Formate  (cytosol)
   Genes: (pflA and pflB) or (pflA and tdcE) or (pflD and pflC) or ((pflA and pflB) and yfiD)

9. Formate-hydrogen lyase
   Formate + H+ => CO2 + Hydrogen  (cytosol)
   Genes: fdhF and hycG and hycF and hycE and hycD and hycC and hycB Closed in the default model.

10. Pyruvate flavodoxin oxidoreductase, EC 1.2.7.-, 1.2.7.1
   Coenzyme A + Flavodoxin (oxidized) - obsolete + H+ + Pyruvate => Acetyl-CoA + CO2 + Flavodoxin (reduced) - obsolete  (cytosol)
   Genes: (fldA and ydbK) or (fldB and ydbK)

11. Oxaloacetate decarboxylase, EC 4.1.1.3, 1.1.1.38, 1.1.1.40
   H+ + Oxaloacetate => CO2 + Pyruvate  (cytosol)
   Genes: eda